MNXR185262: reaction in the MetaNetX namespace

Reaction: O2 (MNXM735438) + L-phenylalanine (MNXM741664) + an N10-formyltetrahydrofolate (MNXM8615) = CPD-14931 (MNXM744245) + L-tyrosine (MNXM76)
Not balanced or not checked.

The same reaction in each source database:
- ModelSEED rxn43606: O2 + L-Phenylalanine + FORMYL-THF-GLU-N = L-Tyrosine + CPD-14931
